Relations of Homo sapiens DCAF10 in Comparative Toxicogenomics Database, through Pathway Commons

DCAF10 is affected by FR900359 [PMID 37730182]; N(alpha)-methyl-L-tryptophan [PMID 31054353]; atrazine [PMID 22378314, 25929836]; butanal [PMID 26079696]; caffeine [PMID 35688186]; carbamazepine [PMID 25979313]; coumarin [PMID 35688186]; cyclosporin A [PMID 27989131]; doxorubicin [PMID 29803840]; ivermectin [PMID 32959892]; leflunomide [PMID 28988120]; methylmercury chloride [PMID 28001369]; paracetamol [PMID 22230336]; sunitinib [PMID 31533062]; trichostatin A [PMID 24935251]; valproic acid [PMID 23179753, 24935251, 27188386, 29154799].